Kinetic measurements of one enzymatic reaction (part 1 of 2)
Ascaris suum: hexokinase (EC 2.7.1.1), Q6SYC5. Source: Ascaris suum hexokinase: purification and possible function in compartmentation of glucose 6-phosphate in muscle (PMID 1247596).
  ATP + Glucose => Glucose 6-phosphate + ADP; tissue muscle; pH 7.4, 30 °C; concentration(Glucose) 0 to 0.05 M, Km(ATP) 0.00022 M, concentration(ATP) 0 to 0.004 M, Km(Glucose) 0.0047 M
  ATP + Glucose => ADP + Glucose 6-phosphate; tissue muscle; rate law Noncompetitive product inhibition; pH 7.5, 30 °C; concentration(ATP) 0.004 M, Ki(ADP) 0.00066 M, Ki(ADP) 0.0054 M, concentration(Glucose) 0.05 M
  Glucose + ATP => Glucose 6-phosphate + ADP; tissue muscle; rate law Noncompetitive product inhibition; pH 7.5, 30 °C; concentration(Glucose) 0.05 M, Ki(Glucose 6-phosphate) 0.0034 M, concentration(ATP) 0.004 M
  Glucose + ATP => ADP + Glucose 6-phosphate; tissue muscle; rate law Competitive product inhibition; pH 7.5, 30 °C; concentration(Glucose) 0.05 M, concentration(ATP) 0.004 M, Ki(Glucose 6-phosphate) 0.00025 M
Aspergillus niger: hexokinase (EC 2.7.1.1), hxk (O93964). Source: Characterization and regulatory properties of a single hexokinase from the citric acid accumulating fungus Aspergillus niger (PMID 8031843).
  ATP + Glucose => ADP + Glucose 6-phosphate; tissue mycelium; rate law Michaelis-Menten; pH 7.6, 30 °C; Km(Glucose) 2.3e-05 ± 4e-06 M, concentration(Glucose) 0 to 0.021 M, Vmax 0.0007167 mol s^-1 g^-1, concentration(ATP) 0.0007 M
  ATP + Glucose => ADP + Glucose 6-phosphate; tissue mycelium; rate law Michaelis-Menten; pH 7.6, 30 °C; concentration(Glucose) 0.021 M, Vmax 0.0007167 mol s^-1 g^-1, Km(ATP) 0.00054 ± 5e-05 M, concentration(ATP) 0 to 0.0007 M
  ATP + Glucose => Glucose 6-phosphate + ADP; tissue mycelium; inhibited by Citrate; rate law Noncompetitive inhibition; pH 7.6, 30 °C; Ki(Citrate) 0.00015 M, concentration(Citrate) 0.001 M, concentration(ATP) 0.00066 M, concentration(Glucose) 0.02 M
Bos taurus: hexokinase (EC 2.7.1.1), HK1 (P27595). Source: Differences in catalytic properties between cerebral cytoplasmic and mitochondrial hexokinases (PMID 851431).
  Glucose + ATP => Glucose 6-phosphate + ADP; tissue cerebral cortex; cofactor Mg2+; rate law Rapid equilibrium random; pH 7.6, 37 °C; Km(Glucose) 7.5e-05 M, Km(ATP) 0.00077 M, Kd(ATP) 0.00017 M, Kd(Glucose) 1.8e-05 M, concentration(ATP) 0.000133 to 0.002 M, concentration(Glucose) 1.5e-05 to 0.0002 M, concentration(Mg2+) 0.005 M
  ATP + Glucose => ADP + Glucose 6-phosphate; tissue cerebral cortex; cofactor Mg2+; rate law Rapid equilibrium random; pH 7.6, 37 °C; concentration(ATP) 0.000133 to 0.002 M, Km(Glucose) 6e-05 M, Km(ATP) 0.0007 M, Kd(Glucose) 1.9e-05 M, concentration(Mg2+) 0.00675 M, concentration(Glucose) 1.5e-05 to 0.0002 M, Kd(ATP) 0.0002 M
  Glucose + ATP => Glucose 6-phosphate + ADP; tissue cerebral cortex; cofactor Mg2+; rate law Rapid equilibrium random; pH 7.6, 37 °C; concentration(Glucose) 1.5e-05 to 0.0002 M, Kd(ATP) 0.00024 M, Km(Glucose) 6.6e-05 M, concentration(ATP) 0.000133 to 0.002 M, concentration(Mg2+) 0.00135 M, Km(ATP) 0.00069 M, Kd(Glucose) 1.8e-05 M
  ATP + Glucose => Glucose 6-phosphate + ADP; tissue cerebral cortex; inhibited by N-Acetylglucosamine; cofactor Mg2+; rate law Inhibition; pH 7.6, 37 °C; concentration(N-Acetylglucosamine) 0 to 0.002 M, concentration(Glucose) 5e-05 to 0.0002 M, Ki(N-Acetylglucosamine) 0.00037 M, concentration(Mg2+) 0.00675 M
  ATP + Glucose => Glucose 6-phosphate + ADP; tissue cerebral cortex; inhibited by N-Acetylglucosamine; cofactor Mg2+; rate law Inhibition; pH 7.6, 37 °C; concentration(ATP) 0.00013 to 0.002 M, Ki(N-Acetylglucosamine) 0.00097 M, concentration(Mg2+) 0.00675 M, Ki(N-Acetylglucosamine) 0.00166 M, concentration(Glucose) 0.0001 M, concentration(N-Acetylglucosamine) 0 to 0.002 M
  Glucose + ATP => ADP + Glucose 6-phosphate; tissue cerebral cortex; inhibited by N-Acetylglucosamine; cofactor Mg2+; rate law Inhibition; pH 7.6, 37 °C; concentration(N-Acetylglucosamine) 0 to 0.002 M, concentration(Mg2+) 0.005 M, Ki(N-Acetylglucosamine) 0.00055 M, Ki(N-Acetylglucosamine) 0.00151 M, concentration(ATP) 0.00013 to 0.002 M, concentration(Glucose) 0.0001 M
  Glucose + ATP => ADP + Glucose 6-phosphate; tissue cerebral cortex; inhibited by N-Acetylglucosamine; cofactor Mg2+; rate law Inhibition; pH 7.6, 37 °C; Ki(N-Acetylglucosamine) 0.00025 M, concentration(N-Acetylglucosamine) 0 to 0.002 M, concentration(Mg2+) 0.005 M, concentration(Glucose) 5e-05 to 0.0002 M
  Glucose + ATP => ADP + Glucose 6-phosphate; tissue cerebral cortex; inhibited by N-Acetylglucosamine; cofactor Mg2+; rate law Inhibition; pH 7.6, 37 °C; concentration(Glucose) 1.5e-05 to 0.0002 M, Ki(N-Acetylglucosamine) 0.0004 M, Km(Glucose) 6e-05 M, Ki(N-Acetylglucosamine) 0.00021 M, concentration(Mg2+) 0.00675 M, Ki(N-Acetylglucosamine) 0.00037 M, Kd(Glucose) 1.9e-05 M
Bos taurus: hexokinase (EC 2.7.1.1), HK1 (P27595). Source: Insulin does not change the intracellular distribution of hexokinase in rat heart (PMID 9755073).
  ATP + Glucose => Glucose 6-phosphate + ADP; tissue heart; rate law Michaelis-Menten; pH 7.5, 22 °C; concentration(ATP) 0.0067 M, concentration(Glucose) 0.0003 to 0.00102 M, Vmax 0.0002583 katal g^-1, Km(Glucose) 3.7e-05 M, concentration(unknown compound) 5e-06 to 6e-05 mg/ml
  ATP + Glucose => ADP + Glucose 6-phosphate; tissue heart; rate law Noncompetitive inhibition; pH 7.5, 22 °C; concentration(ATP) 0.0067 M, concentration(unknown compound) 5e-06 to 6e-05 mg/ml, Ki(Glucose 6-phosphate) 2.1e-06 M, concentration(Glucose 6-phosphate) 0 to 0.0001 M
Bufo marinus: glucokinase (EC 2.7.1.2). Source: Competitive inhibition of liver glucokinase by its regulatory protein (PMID 1889417).
  ATP + Glucose => Glucose 6-phosphate + ADP; tissue liver; pH 7.1, 30 °C; concentration(Glucose) 0.001 M, concentration(ATP) 0.001 M, concentration(unknown compound) 2.5e-07 katal l^-1, Km(Glucose) 0.0015 M
Canis familiaris: hexokinase (EC 2.7.1.1). Source: Metabolic activity of the Sticker's lymphosarcoma (PMID 3595982).
  Glucose + ATP => Glucose 6-phosphate + ADP; tissue Sticker tumor lymphocyte; cofactor Mg2+; pH 7.4; Km(Glucose) 2.63e-07 M, concentration(Glucose) 0 to 0.025 M, concentration(Mg2+) 0.0037 M
  Glucose + ATP => Glucose 6-phosphate + ADP; tissue peripheral blood lymphocyte; cofactor Mg2+; pH 7.4; concentration(Mg2+) 0.0037 M, concentration(Glucose) 0 to 0.025 M, Km(Glucose) 8.3e-05 M
  Glucose + ATP => ADP + Glucose 6-phosphate; tissue peripheral blood lymphocyte; cofactor Mg2+; pH 7.4; Km(Glucose) 6.7e-05 M, concentration(Mg2+) 0.0037 M, concentration(Glucose) 0 to 0.025 M
  ATP + Glucose => ADP + Glucose 6-phosphate; tissue Sticker tumor lymphocyte; cofactor Mg2+; pH 7.4; Km(ATP) 0.000794 M, concentration(Glucose) 0.025 M, concentration(Mg2+) 0.0037 M
  ATP + Glucose => ADP + Glucose 6-phosphate; tissue peripheral blood lymphocyte; cofactor Mg2+; pH 7.4; concentration(Mg2+) 0.0037 M, Km(ATP) 0.000434 M, concentration(Glucose) 0.025 M
  Glucose + ATP => Glucose 6-phosphate + ADP; tissue peripheral blood lymphocyte; cofactor Mg2+; pH 7.4; concentration(Mg2+) 0.0037 M, concentration(Glucose) 0.025 M, Km(ATP) 0.000556 M
  Glucose + ATP => ADP + Glucose 6-phosphate; tissue Sticker tumor lymphocyte; cofactor Mg2+; pH 7.4; Km(Mg2+) 0.000417 M, concentration(Glucose) 0.025 M, concentration(Mg2+) 0 to 0.0037 M
  Glucose + ATP => ADP + Glucose 6-phosphate; tissue peripheral blood lymphocyte; cofactor Mg2+; pH 7.4; concentration(Glucose) 0.025 M, Km(Mg2+) 0.000625 M, concentration(Mg2+) 0 to 0.0037 M
  ATP + Glucose => ADP + Glucose 6-phosphate; tissue peripheral blood lymphocyte; cofactor Mg2+; pH 7.4; Km(Mg2+) 0.000528 M, concentration(Glucose) 0.025 M, concentration(Mg2+) 0 to 0.0037 M
Entamoeba histolytica: hexokinase (EC 2.7.1.1).
  ATP + Glucose => ADP + Glucose 6-phosphate; rate law Competitive product inhibition; recombinant; pH 7, 37 °C; kcat/Km(Glucose 6-phosphate) 4.7e-06 M^-1 s^-1, Km(Glucose 6-phosphate) 4e-05 M, kcat 186 s^-1, Vmax 0.00175 ± 0.0002167 mol s^-1 g^-1, concentration(ATP) 0.0003 M, concentration(Glucose 6-phosphate) 1e-05 to 0.005 M
  ATP + Glucose => Glucose 6-phosphate + ADP; rate law Michaelis-Menten; recombinant; pH 6, 37 °C; concentration(Glucose) 1e-05 to 0.005 M, kcat 152 s^-1, concentration(ATP) 0.0003 M, Vmax 0.001433 ± 0.0003333 mol s^-1 g^-1, kcat/Km(Glucose) 6.1e-06 M^-1 s^-1, Km(Glucose) 2.5e-05 M
  Glucose + ATP => ADP + Glucose 6-phosphate; rate law Competitive product inhibition; recombinant; pH 8, 37 °C; concentration(ATP) 1e-05 to 0.001 M, Ki(ADP) 9.7e-05 M, kcat 279 s^-1, Km(ATP) 8.4e-05 M, concentration(Glucose) 0.001 M, kcat/Km(ATP) 3.3e-06 M^-1 s^-1, Vmax 0.002633 ± 0.001033 mol s^-1 g^-1, concentration(ADP) 0 to 0.0006 M
  ATP + Glucose => Glucose 6-phosphate + ADP; rate law Competitive product inhibition; recombinant; pH 7, 37 °C; Km(ATP) 7.7e-05 M, Vmax 0.00175 ± 0.0002167 mol s^-1 g^-1, concentration(ATP) 1e-05 to 0.001 M, kcat 186 s^-1, Ki(ADP) 0.00012 M, concentration(ADP) 0 to 0.0006 M, kcat/Km(ATP) 2.4e-06 M^-1 s^-1, concentration(Glucose) 0.001 M
  ATP + Glucose => ADP + Glucose 6-phosphate; rate law Competitive product inhibition; recombinant; pH 6, 37 °C; kcat/Km(ATP) 1.3e-06 M^-1 s^-1, Km(ATP) 0.000121 ± 2.5e-05 M, concentration(Glucose) 0.001 M, Ki(ADP) 0.000235 M, Vmax 0.001433 ± 0.0003333 mol s^-1 g^-1, concentration(ADP) 0 to 0.0006 M, concentration(ATP) 1e-05 to 0.001 M, kcat 152 s^-1
  Glucose + ATP => ADP + Glucose 6-phosphate; rate law Mixed inhibition; recombinant; pH 8, 37 °C; concentration(AMP) 0 to 0.0006 M, Ki(AMP) 4.5e-06 M, concentration(ATP) 4e-05 to 0.0004 M
Entamoeba histolytica: hexokinase (EC 2.7.1.1), HXK1 (Q27647). Source: Glycolysis in Entamoeba histolytica (PMID 15794763).
  ATP + Glucose => Glucose 6-phosphate + ADP; rate law Michaelis-Menten; recombinant; pH 8, 37 °C; kcat 279 s^-1, Vmax 0.002633 ± 0.001033 mol s^-1 g^-1, kcat/Km(Glucose) 8.5e-06 M^-1 s^-1, concentration(Glucose) 1e-05 to 0.005 M, concentration(ATP) 0.0003 M, Km(Glucose) 3.3e-05 M
  ATP + Glucose => ADP + Glucose 6-phosphate; inhibited by AMP; rate law Mixed inhibition; recombinant; pH 7, 37 °C; concentration(ATP) 4e-05 to 0.0004 M, Ki(AMP) 2.4e-05 M, concentration(AMP) 0 to 0.0006 M
  Glucose + ATP => ADP + Glucose 6-phosphate; inhibited by AMP; rate law Mixed inhibition; recombinant; pH 6, 37 °C; concentration(Glucose) 4e-05 to 0.0004 M, concentration(AMP) 0 to 0.0006 M, Ki(AMP) 3.6e-05 M
Escherichia coli: glucokinase (EC 2.7.1.2), glk (P0A6V8). Source: Dynamic simulation of an in vitro multi-enzyme system (PMID 17239859).
  ATP + Glucose => Glucose 6-phosphate + ADP; rate law Sequential Bi Bi; recombinant; pH 7.2, 37 °C; Vmax 0.00425 katal g^-1, concentration(ATP) 0.0001 to 0.001 M, Km(Glucose) 0.00012 M, concentration(unknown compound) 1e-09 to 5e-06 M, Km(ATP) 0.0005 M
Escherichia coli: N-acetylglucosamine kinase (EC 2.7.1.59), nagK (P75959). Source: The N-acetyl-D-glucosamine kinase of Escherichia coli and its role in murein recycling (PMID 15489439).
  Glucose + ATP => ADP + Glucose 6-phosphate; rate law Michaelis-Menten; recombinant; pH 7.5, 37 °C; concentration(ATP) 0.004 M, concentration(unknown compound) 1.4e-08 M, Vmax 0.0004 mol s^-1 g^-1, Km(Glucose) 0.0372 M
Geobacillus stearothermophilus: glucokinase (EC 2.7.1.2). Source: Competitive inhibition of liver glucokinase by its regulatory protein (PMID 1889417).
  Glucose + ATP => ADP + Glucose 6-phosphate; pH 7.1, 30 °C; concentration(ATP) 0.001 M, Km(Glucose) 6e-05 M, concentration(Glucose) 2e-05 M, concentration(unknown compound) 2.5e-07 katal l^-1
Homo sapiens: hexokinase (EC 2.7.1.1).
  ATP + Glucose => ADP + Glucose 6-phosphate; rate law Hill Cooperativity; pH 7.7; S_half(Glucose) 1.1e-05 to 1.3e-05 M, Hill coefficient(Glucose) 1
  Glucose + ATP => ADP + Glucose 6-phosphate; rate law Hill Cooperativity; pH 7.7; Hill coefficient(ATP) 1, S_half(ATP) 1.1e-05 to 1.3e-05 M
  Glucose + ATP => ADP + Glucose 6-phosphate; rate law Hill Cooperativity; pH 7.7; S_half(ATP) 1.1e-05 to 1.3e-05 M, Hill coefficient(ATP) 1
  Glucose + ATP => Glucose 6-phosphate + ADP; rate law Hill Cooperativity; pH 7.7; Hill coefficient(Glucose) 1, S_half(Glucose) 1.1e-05 to 1.3e-05 M
Homo sapiens: hexokinase (EC 2.7.1.1). Source: Malarial parasite hexokinase and hexokinase-dependent glutathione reduction in the Plasmodium falciparum-infected human erythrocyte (PMID 3316204).
  ATP + Glucose => Glucose 6-phosphate + ADP; tissue erythrocyte; rate law Michaelis-Menten; 37 °C; Vmax 1.5e-08 ± 8.333e-09 M s^-1, Km(Glucose) 9.8e-05 ± 1e-05 M
  Glucose + ATP => Glucose 6-phosphate + ADP; tissue erythrocyte; rate law Michaelis-Menten; 37 °C; Km(ATP) 0.0025 ± 0.001 M, Vmax 2.667e-08 ± 8.333e-09 M s^-1
Homo sapiens: hexokinase (EC 2.7.1.1), HK1 (P19367). Source: Hereditary nonspherocytic hemolytic anemia due to a new hexokinase variant with reduced stability (PMID 4027385).
  ATP + Glucose => Glucose 6-phosphate + ADP; tissue erythrocyte; pH 7.2, 37 °C; Km(Glucose) 4.4e-05 ± 3e-06 M, concentration(Glucose) 0.005 M, Km(ATP) 0.0006 ± 4e-05 M, concentration(ATP) 0.005 M
  Glucose + ATP => Glucose 6-phosphate + ADP; tissue erythrocyte; pH 7.2, 37 °C; Km(ATP) 0.00059 ± 4e-05 M, Km(Glucose) 4.7e-05 ± 3e-06 M, concentration(ATP) 0.005 M, concentration(Glucose) 0.005 M
  Glucose + ATP => Glucose 6-phosphate + ADP; tissue erythrocyte; activated by Phosphate; inhibited by Glucose 1,6-diphosphate; rate law Inhibition; pH 7.2, 37 °C; concentration(Glucose 1,6-diphosphate) 0.0001 M, concentration(Glucose) 0.005 M, concentration(ATP) 0.001 M, concentration(Phosphate) 0 to 0.003 M, Ki(Glucose 1,6-diphosphate) 2.2e-05 ± 2e-06 M
  Glucose + ATP => ADP + Glucose 6-phosphate; tissue erythrocyte; activated by Phosphate; inhibited by Glucose 1,6-diphosphate; rate law Inhibition; pH 7.2, 37 °C; Ki(Glucose 1,6-diphosphate) 2.2e-05 ± 2e-06 M, concentration(Glucose 1,6-diphosphate) 0.0001 M, concentration(Glucose) 0.005 M, concentration(Phosphate) 0 to 0.003 M, concentration(ATP) 0.001 M
Homo sapiens: hexokinase (EC 2.7.1.1), HK1 (P19367). Source: Hereditary nonspherocytic hemolytic anemia and hexokinase deficiency (PMID 638252).
  ATP + Glucose => Glucose 6-phosphate + ADP; tissue blood; Km(Glucose) 9.6e-05 M, concentration(Glucose) 0.01 M, Km(ATP) 0.0018 M, concentration(ATP) 0.01 M
Leishmania mexicana: hexokinase (EC 2.7.1.1), HK (Q4VT68). Source: Purification and characterization of hexokinase from Leishmania mexicana (PMID 17061112).
  Glucose + ATP => Glucose 6-phosphate + ADP; tissue promastigote; rate law Michaelis-Menten; pH 8.5; concentration(ATP) 0.002 M, kcat/Km(Glucose) 2.867e+07 M^-1 s^-1, kcat 1899 s^-1, Km(Glucose) 6.6e-05 M, concentration(Glucose) 1.7e-05 to 0.0002 M
  Glucose + ATP => Glucose 6-phosphate + ADP; tissue promastigote; rate law Michaelis-Menten; pH 8.5; Km(ATP) 0.000303 M, kcat 1899 s^-1, concentration(Glucose) 0.003 M, concentration(ATP) 5e-05 to 0.001 M
  ATP + Glucose => ADP + Glucose 6-phosphate; tissue promastigote; inhibited by Fructose; rate law Competitive inhibition; pH 8.5; concentration(Glucose) 1.7e-05 to 0.0002 M, concentration(Fructose) 0 to 0.0006 M, concentration(ATP) 0.002 M, Ki(Fructose) 0.00023 M
  ATP + Glucose => Glucose 6-phosphate + ADP; tissue promastigote; rate law Competitive product inhibition; pH 8.5; concentration(Glucose 6-phosphate) 0 to 0.0015 M, concentration(ATP) 0.002 M, Ki(Glucose 6-phosphate) 0.00043 M, concentration(Glucose) 1.7e-05 to 0.0002 M
  ATP + Glucose => ADP + Glucose 6-phosphate; tissue promastigote; rate law Competitive product inhibition; pH 8.5; Ki(Glucose 6-phosphate) 0.0007 M, concentration(ATP) 5e-05 to 0.001 M, concentration(Glucose 6-phosphate) 0 to 0.0015 M, concentration(Glucose) 0.003 M
  Glucose + ATP => Glucose 6-phosphate + ADP; tissue promastigote; rate law Competitive product inhibition; pH 8.5; concentration(ADP) 0 to 0.001 M, concentration(Glucose) 0.003 M, concentration(ATP) 5e-05 to 0.001 M, Ki(ADP) 0.000723 M
  ATP + Glucose => Glucose 6-phosphate + ADP; tissue promastigote; inhibited by Diphosphate; rate law Competitive inhibition; pH 8.5; concentration(Glucose) 0.003 M, Ki(Diphosphate) 3.5e-05 M, concentration(Diphosphate) 0 to 0.0003 M, concentration(ATP) 5e-05 to 0.001 M
Mus musculus: hexokinase (EC 2.7.1.1). Source: Application of metabolic control analysis to the study of toxic effects of copper in muscle glycolysis (PMID 10069389).
  ATP + Glucose => Glucose 6-phosphate + ADP; tissue leg muscle; rate law Product inhibition; pH 7.4, 37 °C; Ki(Glucose 6-phosphate) 0.000111 M, concentration(Glucose) 0 to 0.01 M, Vmax 1.05e-06 mol s^-1 g^-1, concentration(ATP) 0.002 M, Km(Glucose) 0.0004019 M
  ATP + Glucose => ADP + Glucose 6-phosphate; tissue leg muscle; inhibited by Cu2+; rate law Product inhibition; pH 7.4, 37 °C; IC50(Cu2+) 6.2e-06 M, concentration(Cu2+) 0 to 1e-05 M, Km(Glucose) 0.0004019 M, Ki(Glucose 6-phosphate) 0.000111 M, concentration(ATP) 0.002 M, Vmax 7.8e-08 mol s^-1 g^-1, concentration(Glucose) 0 to 0.01 M
Mus musculus: hexokinase (EC 2.7.1.1), Hk2 (O08528). Source: Ascites tumor mitochondrial hexokinase II. Effect of binding on kinetic properties (PMID 5690603).
  Glucose + ATP => Glucose 6-phosphate + ADP; tissue Ehrlich ascites tumor cell; cofactor Mg2+; pH 7.4, 25 °C; Kd(Glucose) 0.00011 M, concentration(unknown compound) 1.167e-07 katal l^-1, concentration(Glucose) 0 to 0.001 M, Km(Glucose) 0.0002 M, concentration(Mg2+) 0.01 M, concentration(ATP) 0.0003 to 0.001 M
  ATP + Glucose => ADP + Glucose 6-phosphate; tissue Ehrlich ascites tumor cell; cofactor Mg2+; pH 7.4, 25 °C; concentration(unknown compound) 1.167e-07 katal l^-1, concentration(ATP) 0.0003 to 0.001 M, Kd(Glucose) 7.7e-05 M, Km(Glucose) 0.00015 M, concentration(Mg2+) 0.01 M, concentration(Glucose) 0 to 0.001 M
  ATP + Glucose => Glucose 6-phosphate + ADP; tissue Ehrlich ascites tumor cell; cofactor Mg2+; pH 7.4, 25 °C; concentration(ATP) 0.001 to 0.005 M, Km(ATP) 0.0013 M, Kd(ATP) 0.00095 M, concentration(unknown compound) 1e-07 katal l^-1, concentration(Mg2+) 0.01 M, concentration(Glucose) 4e-05 to 0.0004 M
  ATP + Glucose => Glucose 6-phosphate + ADP; tissue Ehrlich ascites tumor cell; cofactor Mg2+; pH 7.4, 25 °C; Km(ATP) 0.001 M, concentration(Glucose) 4e-05 to 0.0004 M, concentration(unknown compound) 1.333e-07 katal l^-1, concentration(ATP) 0.001 to 0.005 M, Kd(ATP) 0.00054 M, concentration(Mg2+) 0.01 M
  ATP + Glucose => ADP + Glucose 6-phosphate; tissue Ehrlich ascites tumor cell; inhibited by 1,5-Anhydroglucitol 6-phosphate; cofactor Mg2+; rate law Noncompetitive inhibition; pH 7.4, 25 °C; Ki(1,5-Anhydroglucitol 6-phosphate) 7e-05 M, concentration(Mg2+) 0.01 M, Ki(1,5-Anhydroglucitol 6-phosphate) 0.00013 M, concentration(ATP) 0.001 to 0.004 M, concentration(unknown compound) 1.167e-07 katal l^-1, concentration(Glucose) 0.001 M, concentration(1,5-Anhydroglucitol 6-phosphate) 0 to 7.6e-05 M
  ATP + Glucose => Glucose 6-phosphate + ADP; tissue Ehrlich ascites tumor cell; inhibited by 1,5-Anhydroglucitol 6-phosphate; cofactor Mg2+; rate law Competitive inhibition; pH 7.4, 25 °C; concentration(1,5-Anhydroglucitol 6-phosphate) 0 to 5.6e-05 M, concentration(Glucose) 0.001 M, Ki(1,5-Anhydroglucitol 6-phosphate) 3e-05 M, concentration(Mg2+) 0.01 M, concentration(unknown compound) 1.167e-07 katal l^-1, concentration(ATP) 0.001 to 0.004 M
  Glucose + ATP => Glucose 6-phosphate + ADP; tissue Ehrlich ascites tumor cell; cofactor Mg2+; rate law Noncompetitive product inhibition; pH 7.4, 25 °C; concentration(ATP) 0.001 to 0.004 M, concentration(unknown compound) 5e-08 katal l^-1, Ki(ADP) 0.0042 M, concentration(Glucose) 0.001 M, concentration(Mg2+) 0.01 M, Ki(ADP) 0.0057 M, concentration(ADP) 0 to 0.003 M
  Glucose + ATP => Glucose 6-phosphate + ADP; tissue Ehrlich ascites tumor cell; cofactor Mg2+; rate law Noncompetitive product inhibition; pH 7.4, 25 °C; concentration(Glucose) 0.001 M, concentration(ADP) 0 to 0.003 M, concentration(unknown compound) 1.667e-07 katal l^-1, concentration(ATP) 0.001 to 0.004 M, Ki(ADP) 0.0053 M, Ki(ADP) 0.0045 M, concentration(Mg2+) 0.01 M
  ATP + Glucose => Glucose 6-phosphate + ADP; tissue Ehrlich ascites tumor cell; inhibited by AMP; cofactor Mg2+; rate law Competitive inhibition; pH 7.4, 25 °C; concentration(AMP) 0 to 0.008 M, concentration(Glucose) 0.001 M, concentration(Mg2+) 0.01 M, concentration(ATP) 0.001 to 0.004 M, concentration(unknown compound) 8.333e-08 katal l^-1, Ki(AMP) 0.01 M
  ATP + Glucose => ADP + Glucose 6-phosphate; tissue Ehrlich ascites tumor cell; inhibited by AMP; cofactor Mg2+; rate law Competitive inhibition; pH 7.4, 25 °C; Ki(AMP) 0.0025 M, concentration(AMP) 0 to 0.006 M, concentration(ATP) 0.001 to 0.004 M, concentration(unknown compound) 1.167e-07 katal l^-1, concentration(Glucose) 0.001 M, concentration(Mg2+) 0.01 M
  Glucose + ATP => Glucose 6-phosphate + ADP; tissue Ehrlich ascites tumor cell; inhibited by 1,5-Anhydroglucitol 6-phosphate; cofactor Mg2+; rate law Noncompetitive inhibition; pH 7.4, 25 °C; Ki(1,5-Anhydroglucitol 6-phosphate) 8e-06 M, concentration(unknown compound) 8.333e-08 katal l^-1, Ki(1,5-Anhydroglucitol 6-phosphate) 4e-05 M, concentration(Mg2+) 0.01 M, concentration(1,5-Anhydroglucitol 6-phosphate) 0 to 7.6e-05 M, concentration(Glucose) 0 to 0.0004 M, concentration(ATP) 0.005 M
  ATP + Glucose => ADP + Glucose 6-phosphate; tissue Ehrlich ascites tumor cell; inhibited by 1,5-Anhydroglucitol 6-phosphate; cofactor Mg2+; rate law Noncompetitive inhibition; pH 7.4, 25 °C; Ki(1,5-Anhydroglucitol 6-phosphate) 1e-05 M, concentration(Glucose) 0 to 0.0004 M, concentration(Mg2+) 0.01 M, Ki(1,5-Anhydroglucitol 6-phosphate) 7e-06 M, concentration(1,5-Anhydroglucitol 6-phosphate) 0 to 3.8e-05 M, concentration(unknown compound) 8.333e-08 katal l^-1, concentration(ATP) 0.005 M
  ATP + Glucose => ADP + Glucose 6-phosphate; tissue Ehrlich ascites tumor cell; cofactor Mg2+; rate law Noncompetitive product inhibition; pH 7.4, 25 °C; concentration(Mg2+) 0.01 M, concentration(unknown compound) 5e-08 katal l^-1, Ki(ADP) 0.00031 M, concentration(ADP) 0 to 0.004 M, concentration(ATP) 0.005 M, concentration(Glucose) 0.00015 to 0.001 M
  Glucose + ATP => Glucose 6-phosphate + ADP; tissue Ehrlich ascites tumor cell; cofactor Mg2+; rate law Noncompetitive product inhibition; pH 7.4, 25 °C; concentration(ADP) 0 to 0.003 M, concentration(ATP) 0.005 M, concentration(Mg2+) 0.01 M, concentration(unknown compound) 1.167e-07 katal l^-1, concentration(Glucose) 0.00025 to 0.002 M, Ki(ADP) 0.0026 M, Ki(ADP) 0.00085 M
  Glucose + ATP => Glucose 6-phosphate + ADP; tissue Ehrlich ascites tumor cell; inhibited by AMP; cofactor Mg2+; rate law Noncompetitive inhibition; pH 7.4, 25 °C; Ki(AMP) 0.0062 M, concentration(Glucose) 0.00014 to 0.00066 M, concentration(AMP) 0 to 0.006 M, Ki(AMP) 0.00035 M, concentration(ATP) 0.005 M, concentration(Mg2+) 0.01 M, concentration(unknown compound) 5e-08 katal l^-1
  ATP + Glucose => Glucose 6-phosphate + ADP; tissue Ehrlich ascites tumor cell; inhibited by AMP; cofactor Mg2+; rate law Noncompetitive inhibition; pH 7.4, 25 °C; concentration(AMP) 0 to 0.008 M, concentration(Mg2+) 0.01 M, concentration(Glucose) 0.00014 to 0.00066 M, concentration(ATP) 0.005 M, Ki(AMP) 0.00037 M, Ki(AMP) 0.0059 M, concentration(unknown compound) 1.167e-07 katal l^-1
Mus musculus: hexokinase (EC 2.7.1.1), Hk1 (P17710). Source: Glucose phosphorylation. Site-directed mutations which impair the catalytic function of hexokinase (PMID 2005085).
  ATP + Glucose => ADP + Glucose 6-phosphate; tissue hepatoma cell; rate law Michaelis-Menten; recombinant; pH 7.6, 30 °C; concentration(ATP) 0.01 M, concentration(Glucose) 0 to 0.0023 M, Vmax 3.417e-06 M s^-1 g^-1, Km(Glucose) 4.5e-05 M
  ATP + Glucose => ADP + Glucose 6-phosphate; tissue hepatoma cell; Km(Glucose) 8.4e-06 M, Vmax 2.017e-07 M s^-1 g^-1, concentration(ATP) 0.01 M, concentration(Glucose) 0 to 0.0023 M
  Glucose + ATP => ADP + Glucose 6-phosphate; tissue hepatoma cell; concentration(Glucose) 0 to 0.0023 M, Km(Glucose) 0.00228 M, concentration(ATP) 0.01 M, Vmax 3.283e-07 M s^-1 g^-1
  ATP + Glucose => Glucose 6-phosphate + ADP; tissue hepatoma cell; Km(Glucose) 0.00062 M, concentration(Glucose) 0 to 0.0023 M, Vmax 2.183e-07 M s^-1 g^-1, concentration(ATP) 0.01 M
  ATP + Glucose => ADP + Glucose 6-phosphate; tissue hepatoma cell; Km(Glucose) 5e-05 M, concentration(ATP) 0.01 M, concentration(Glucose) 0 to 0.0023 M, Vmax 2.392e-06 M s^-1 g^-1
  Glucose + ATP => Glucose 6-phosphate + ADP; tissue hepatoma cell; Km(Glucose) 4.7e-05 M, concentration(ATP) 0.01 M, concentration(Glucose) 0 to 0.0023 M, Vmax 9.917e-07 M s^-1 g^-1
  Glucose + ATP => Glucose 6-phosphate + ADP; tissue hepatoma cell; rate law Michaelis-Menten; recombinant; pH 7.6, 30 °C; Km(ATP) 0.0024 M, concentration(Glucose) 0.0023 M, Vmax 3.417e-06 M s^-1 g^-1, concentration(ATP) 0 to 0.01 M
  ATP + Glucose => Glucose 6-phosphate + ADP; tissue hepatoma cell; concentration(Glucose) 0.0023 M, Km(ATP) 0.002 M, Vmax 2.017e-07 M s^-1 g^-1, concentration(ATP) 0 to 0.01 M
  Glucose + ATP => ADP + Glucose 6-phosphate; tissue hepatoma cell; concentration(ATP) 0 to 0.01 M, Km(ATP) 0.0027 M, Vmax 3.283e-07 M s^-1 g^-1, concentration(Glucose) 0.0023 M
  ATP + Glucose => Glucose 6-phosphate + ADP; tissue hepatoma cell; concentration(ATP) 0 to 0.01 M, concentration(Glucose) 0.0023 M, Km(ATP) 0.0026 M, Vmax 2.183e-07 M s^-1 g^-1
  Glucose + ATP => Glucose 6-phosphate + ADP; tissue hepatoma cell; Km(ATP) 0.0022 M, concentration(Glucose) 0.0023 M, Vmax 2.392e-06 M s^-1 g^-1, concentration(ATP) 0 to 0.01 M
  Glucose + ATP => ADP + Glucose 6-phosphate; tissue hepatoma cell; Vmax 9.917e-07 M s^-1 g^-1, concentration(Glucose) 0.0023 M, concentration(ATP) 0 to 0.01 M, Km(ATP) 0.0021 M
Mus musculus: hexokinase (EC 2.7.1.1), Hk1 (P17710). Source: Regulatory mechanisms in carbohydrate metabolism. VII. Hexokinase and phosphofructokinase (PMID 4221248).
  Glucose + ATP => Glucose 6-phosphate + ADP; tissue Ehrlich ascites tumor cell; rate law Competitive product inhibition; pH 7.6; concentration(Glucose) 0.001 M, concentration(ADP) 0 to 0.0022 M, Km(ATP) 0.00043 M, concentration(ATP) 0.00017 to 0.002 M, Ki(ADP) 5.1e-05 M, concentration(unknown compound) 2.167e-07 katal l^-1
Mus musculus: hexokinase (EC 2.7.1.1), Hk1 (P17710). Source: Structure/function relationships in hexokinase. Site-directed mutational analyses and characterization of overexpressed fragments implicate different functions for the N- and C-terminal halves of the enzyme (PMID 8349702).
  Glucose + ATP => Glucose 6-phosphate + ADP; tissue hepatoma cell; Km(ATP) 0.00098 M, concentration(ATP) 0 to 0.0064 M, concentration(Glucose) 0.0022 M
  ATP + Glucose => Glucose 6-phosphate + ADP; tissue hepatoma cell; concentration(Glucose) 0.0022 M, Km(ATP) 0.00092 M, concentration(ATP) 0 to 0.0064 M
  Glucose + ATP => ADP + Glucose 6-phosphate; tissue hepatoma cell; Km(ATP) 0.00111 M, concentration(ATP) 0 to 0.0064 M, concentration(Glucose) 0.0022 M
  Glucose + ATP => ADP + Glucose 6-phosphate; tissue hepatoma cell; recombinant; pH 7.6, 30 °C; concentration(Glucose) 0.0022 M, Km(ATP) 0.00102 M, concentration(ATP) 0.0004 to 0.004 M
  Glucose + ATP => ADP + Glucose 6-phosphate; tissue hepatoma cell; inhibited by 1,5-Anhydro-D-glucitol 6-phosphate; rate law Competitive inhibition; recombinant; pH 7.6, 30 °C; concentration(1,5-Anhydro-D-glucitol 6-phosphate) 0 to 8.7e-05 M, Ki(1,5-Anhydro-D-glucitol 6-phosphate) 8.8e-05 M, concentration(Glucose) 0.0022 M, concentration(ATP) 0.0002 to 0.0064 M
  Glucose + ATP => ADP + Glucose 6-phosphate; tissue hepatoma cell; inhibited by 1,5-Anhydro-D-glucitol 6-phosphate; concentration(Glucose) 0.0022 M, Ki(1,5-Anhydro-D-glucitol 6-phosphate) 7.2e-05 M, concentration(ATP) 0.0002 to 0.0064 M
  Glucose + ATP => Glucose 6-phosphate + ADP; tissue hepatoma cell; inhibited by 1,5-Anhydro-D-glucitol 6-phosphate; concentration(ATP) 0.0002 to 0.0064 M, concentration(Glucose) 0.0022 M, Ki(1,5-Anhydro-D-glucitol 6-phosphate) 7.8e-05 M
  Glucose + ATP => ADP + Glucose 6-phosphate; tissue hepatoma cell; inhibited by 1,5-Anhydro-D-glucitol 6-phosphate; concentration(Glucose) 0.0022 M, Ki(1,5-Anhydro-D-glucitol 6-phosphate) 7.5e-05 M, concentration(ATP) 0.0002 to 0.0064 M
  Glucose + ATP => ADP + Glucose 6-phosphate; tissue hepatoma cell; recombinant; pH 7.6, 30 °C; Km(Glucose) 5.8e-05 M, concentration(ATP) 0.0064 M, concentration(Glucose) 2e-05 to 0.001 M
  Glucose + ATP => ADP + Glucose 6-phosphate; tissue hepatoma cell; inhibited by 1,5-Anhydro-D-glucitol 6-phosphate; rate law Uncompetitive inhibition; recombinant; pH 7.6, 30 °C; concentration(Glucose) 2e-05 to 0.001 M, concentration(1,5-Anhydro-D-glucitol 6-phosphate) 0 to 0.000696 M, concentration(ATP) 0.0064 M, Ki(1,5-Anhydro-D-glucitol 6-phosphate) 0.00018 M
  Glucose + ATP => Glucose 6-phosphate + ADP; tissue hepatoma cell; Km(Glucose) 6.6e-05 M, concentration(Glucose) 2e-05 to 0.001 M, concentration(ATP) 0.0064 M
  ATP + Glucose => Glucose 6-phosphate + ADP; tissue hepatoma cell; concentration(Glucose) 0.0022 M, Km(ATP) 0.00095 M, concentration(ATP) 0.0004 to 0.004 M
  ATP + Glucose => ADP + Glucose 6-phosphate; tissue hepatoma cell; inhibited by 1,5-Anhydro-D-glucitol 6-phosphate; concentration(1,5-Anhydro-D-glucitol 6-phosphate) 0 to 8.7e-05 M, Ki(1,5-Anhydro-D-glucitol 6-phosphate) 0.000118 M, concentration(Glucose) 0.0022 M, concentration(ATP) 0.0004 to 0.004 M
  ATP + Glucose => ADP + Glucose 6-phosphate; tissue hepatoma cell; inhibited by 1,5-Anhydro-D-glucitol 6-phosphate; concentration(ATP) 0.0064 M, concentration(1,5-Anhydro-D-glucitol 6-phosphate) 0 to 0.000696 M, concentration(Glucose) 2e-05 to 0.001 M, Ki(1,5-Anhydro-D-glucitol 6-phosphate) 0.000165 M
  Glucose + ATP => ADP + Glucose 6-phosphate; tissue hepatoma cell; inhibited by 1,5-Anhydro-D-glucitol 6-phosphate; Ki(1,5-Anhydro-D-glucitol 6-phosphate) 9.5e-05 M, concentration(Glucose) 0.0022 M, concentration(ATP) 0.0002 to 0.0064 M
Oncorhynchus mykiss: hexokinase (EC 2.7.1.1).
  Glucose + ATP => ADP + Glucose 6-phosphate; pH 8, 30 °C; Km(Glucose) 0.00015 M, concentration(ATP) 0.007 M, concentration(Glucose) 0 to 0.0005 M
Oryctolagus cuniculus: hexokinase (EC 2.7.1.1).
  ATP + Glucose => ADP + Glucose 6-phosphate; rate law Mixed product inhibition; pH 7.2, 30 °C; concentration(Glucose) 1.5e-05 to 0.0002 M, concentration(ATP) 0.0002 to 0.002 M, Ki(ADP) 0.0078 M, Ki(ADP) 0.003 ± 0.0001 M
  Glucose + ATP => Glucose 6-phosphate + ADP; rate law Substrate inhibition; pH 7.2, 30 °C; Ki(ATP) 0.0015 ± 0.0001 M, concentration(Glucose) 1.5e-05 to 0.0002 M, concentration(ATP) 0.0002 to 0.002 M
  Glucose + ATP => ADP + Glucose 6-phosphate; rate law Inhibition; pH 7.2, 30 °C; concentration(ATP) 0.0002 to 0.002 M, concentration(Glucose) 1.5e-05 to 0.0002 M, Ki(Fructose 1,6-bisphosphate) 0.0045 ± 0.0005 M
  ATP + Glucose => Glucose 6-phosphate + ADP; rate law Inhibition; pH 7.2, 30 °C; Ki(2,3-Bisphosphoglycerate) 0.004 ± 5e-05 M, concentration(ATP) 0.0002 to 0.002 M, concentration(Glucose) 1.5e-05 to 0.0002 M
  ATP + Glucose => ADP + Glucose 6-phosphate; rate law Inhibition; pH 7.2, 30 °C; concentration(ATP) 0.0002 to 0.002 M, concentration(Glucose) 1.5e-05 to 0.0002 M, Ki(Phosphoenolpyruvate) 0.014 ± 0.002 M
  ATP + Glucose => Glucose 6-phosphate + ADP; rate law Inhibition; pH 7.2, 30 °C; concentration(Glucose) 1.5e-05 to 0.0002 M, Ki(Diphosphate) 0.007 ± 0.0005 M, concentration(ATP) 0.0002 to 0.002 M
  ATP + Glucose => ADP + Glucose 6-phosphate; rate law Inhibition; pH 7.2, 30 °C; concentration(Glucose) 1.5e-05 to 0.0002 M, Ki(Reduced glutathione) 0.0009 ± 5e-05 M, concentration(ATP) 0.0002 to 0.002 M
  Glucose + ATP => Glucose 6-phosphate + ADP; rate law Inhibition; pH 7.2, 30 °C; concentration(Glucose) 1.5e-05 to 0.0002 M, concentration(ATP) 0.0002 to 0.002 M, Ki(Adenosine) 0.006 ± 0.0005 M
  ATP + Glucose => Glucose 6-phosphate + ADP; rate law Inhibition; pH 7.2, 30 °C; concentration(Glucose) 1.5e-05 to 0.0002 M, concentration(ATP) 0.0002 to 0.002 M, Ki(Phosphate) 0.0195 ± 0.0015 M
  ATP + Glucose => Glucose 6-phosphate + ADP; rate law Competitive inhibition for both substrates; pH 7.2, 30 °C; concentration(Glucose) 1.5e-05 to 0.0002 M, Ki(Oxidized glutathione) 0.0008 ± 5e-05 M, Ki(Oxidized glutathione) 0.0015 ± 0.0001 M, concentration(ATP) 0.0002 to 0.002 M

Reaction: ATP + Glucose <-> ADP + Glucose 6-phosphate (SABIO-RK)